Organism: Aspergillus sp. XL-029

Genes, in cluster order
- EmEP450 (WWS34621.1; 518 aa, -): cytochrome P450 monooxygenase EmEP450
- EmES (WWS34622.1; 718 aa, +): terpene synthase EmES

References: PMID 38767291

The cluster makes emerindanol B (FunBGCs FBGC00731).